Relations of Homo sapiens RPP40 in Comparative Toxicogenomics Database, through Pathway Commons
This database curates links between chemicals and genes. Its gene-to-gene pairs are inferred by rule, often only because both genes are linked to the same chemical, so the cited papers may not show a direct effect.

RPP40 has its expression controlled by NOG [PMID 27188386].
RPP40 is affected by 17beta-estradiol [PMID 31614463]; 2-methylcholine [PMID 21179406]; T-2 toxin [PMID 34581912]; all-trans-retinoic acid [PMID 21934132, 33167477]; bisphenol A [PMID 21786754, 30903817, 31601247, 33376534]; cyclosporin A [PMID 20106945, 22147139, 25562108]; cylindrospermopsin [PMID 24921660]; deguelin [PMID 33512557]; dicrotophos [PMID 28302478]; disodium selenite [PMID 18175754]; dorsomorphin [PMID 27188386]; fulvestrant [PMID 31601247]; hydrogen peroxide [PMID 20044591]; isotretinoin [PMID 20436886]; nickel atom [PMID 25583101]; perfluorononanoic acid [PMID 32588087]; picoxystrobin [PMID 33512557]; quercetin [PMID 21632981]; ribonucleotide; silicon dioxide [PMID 25895662]; sodium arsenite [PMID 22714537, 29361514]; temozolomide [PMID 31758290]; trichostatin A [PMID 28542535]; tunicamycin [PMID 22378314]; valproic acid [PMID 17963808, 23179753, 25979313, 26272509, 27188386].